Organism: Mus musculus
Source: TRRUST v2
Content: regulatory links found by sentence-based text mining and checked by hand

Repressed targets (1):
- Nppa (natriuretic peptide type A): PMID 16199874

Transcription factor: Heyl (hairy/enhancer-of-split related with YRPW motif-like)
